Regulon: chrS regulon
Organism: Bacillus subtilis 168
Source: SubtiWiki
transcriptional repressor (Lrp family)
Regulator gene: transcriptional negative regulator of chromate transport (Lrp/AsnC family)
Function: regulation of chromate export
Locus: BSU_36110

Repressed targets (3):
Operon chrS-ywrB-ywrA
  - chrS (BSU_36110), transcriptional repressor (Lrp family)
  - ywrB (BSU_36120), chromate exporter
  - ywrA (BSU_36130), chromate exporter
